trypanothione:hydroperoxide oxidoreductase
KEGG reaction R08362

Equation
Trypanothione + ROOH <=> Trypanothione disulfide + H2O + ROH

Compounds
H2O (C00001, H2O)
ROH (C01335, HOR)
Trypanothione (C02090, C27H49N9O10S2)
Trypanothione disulfide (C03170, C27H47N9O10S2)
ROOH (C15498, HO2R)

Substrate-product pairs
Trypanothione / Trypanothione disulfide (RC01003)
ROH / ROOH (RC01872)

Pathways
Glutathione metabolism (map00480)

Enzymes
(EC 1.11.1.-)

Orthologs
cytosolic tryparedoxin peroxidase, trypanosomatid typical 2-Cys peroxiredoxin (TRYP, K11185)
mitochondrial tryparedoxin peroxidase, trypanosomatid typical 2-Cys peroxiredoxin (MTRYP, K11186)
